Olfr1463 (MGI:MGI:3031297)
Organism: Mus musculus
Type: Gene Ontology causal activity model

Annotated activities:
- Or5b109 acts causally upstream of or within G protein-coupled receptor signaling pathway [PMID 14611657]
- Or5b109 acts causally upstream of or within sensory perception of smell [PMID 14611657]
- Or5b109 has olfactory receptor activity [PMID 14611657]
Other statements:
- Or5b109 (located in membrane) [PMID 14611657]